Pathway figure: We have shown that thiolate substituents can serve as suitable migrating groups in 1,1-carboboration reactions (see  for typical examples)
Paper: PMC5508682
